Pathway: chorismate biosynthesis
Organism: Streptomyces rimosus

Class: Metabolic intermediate biosynthesis

Sub-pathway: chorismate from D-erythrose 4-phosphate and phosphoenolpyruvate
Step 1 of 7: Phospho-2-dehydro-3-deoxyheptonate aldolase, gene aroH, UniProt P80575, EC 2.5.1.54
  D-erythrose 4-phosphate + phosphoenolpyruvate + H2O = 7-phospho-2-dehydro-3-deoxy-D-arabino-heptonate + phosphate [RHEA:14717]
